PGLS: innate immunity interactions
Curated in InnateDB. Organism: Homo sapiens.

- PGLS interacts with MDFI (physical association). pull down, T cell, embryonic kidney cell line, PMID 16189514; affinity chromatography technology, PMID 16189514